KEGG_BIOSYNTHESIS_OF_PLANT_HORMONES
Arabidopsis thaliana, PlantGSEA

Biosynthesis of plant hormones

NA

Authors: Liming Lai and Xijin Ge
Collection: KEGG

Genes (303):
AIM1, DXR, E1 ALPHA, PDE345, GA20OX3, AT1G64190, ACX5, ACO1, AOC1, XF1, AT5G42740, EFE, AT2G45300, PFK7, AT3G14510, ASP5, ASP4, HKL3, AT5G08570, ACLB-1, OPCL1, BETA-OHASE 1, IPT1, AT3G20160, GAPCP-1,
AT1G48860, LPD1, GAPC1, ENO1, AT2G35390, LOX2, AT1G24807, PAL1, IDH1, SQE3, AT4G02610, CYP735A1, CARAB-AK-LYS, HDS, mMDH2, AT3G25960, CYP735A2, AT5G57890, SDH1-2, SDH2-1, CSY2, ACX6, GGPS3, CLA1, CSY1,
IPT9, LOX5, PAI1, SQP2, G6PD5, AT3G32040, ACLB-2, c-NAD-MDH3, NCED2, RSW10, ISPD, APG10, CPI1, ICDH, PGL5, STE1, PGL1, ASP2, CRTISO, AT5G08300, HDR, PKT3, IPT2, AOC4, ASP1,
AT1G12230, PGI1, PDH-E1 ALPHA, LTA3, GGPS1, PFK3, AT1G56190, AT5G28237, PFK6, AT3G60750, GA1, AT4G26390, CPD, MAT3, SQS2, ICS2, G6PD6, ACS8, ATP-PRT2, FBA2, ACX1, PMDH1, AT3G55410, SQS1, GA20OX2,
AT5G23250, mtLPD1, TSBtype2, AT3G55810, iPGAM2, c-NAD-MDH2, AT3G54250, DHS1, ACLA-1, MAB1, AOS, DWF1, PEN3, FBA1, c-NAD-MDH1, AT-HF, CYP88A3, HXK2, ASP3, IDH-IV, MEE32, AT3G13930, AT5G65750, NCED6, GA20OX1,
BETA-OHASE 2, GAPA-2, SDH2-3, PSY, ACLA-2, ABA2, GA3, AT2G20420, G6PD4, LOX6, AT3G55870, MRN1, DWF5, ABA1, ASB1, GA2, AT1G77330, ZDS, CYP51G1, ASA2, AT5G58330, GGPS4, FK, FBA4, FBA7,
NCED3, MK, TRP1, IPT8, PKp3, G6PD2, IDH2, CAS1, AT5G41670, AT5G48220, GGPS2, EMB3003, AT1G14810, MFP2, RPI2, JMT, NCED5, EDS16, IPT6, HMGS, CBL, EMB1144, PGL2, DWF4, G6PD1,
FPS2, AT4G26910, LOS2, HMG2, LOX3, LUP2, AT1G24909, ACS5, DET2, G6PD3, TSB1, MTO3, EMB2024, TSB2, AT3G49160, PRS2, HYD1, ISPF, IDH-VI, MS3, AT1G22410, AT4G16155, AT2G35040, PMDH2, IDH-III,
AT2G45290, ACX3, GGPS6, PAL4, LOX1, PFK5, EMB3119, DXPS1, PAL3, GAPCP-2, AT5G14590, PFK1, FBA8, ACX4, IPT7, AT2G04400, IPT4, TRA2, AT3G50520, cICDH, DXPS3, SDH2-2, FAC1, PKP-BETA1, AT3G02360,
PAI3, GAPA, PDS3, AT1G12010, HMG1, NCED9, SDH1-1, PAI2, ACO2, IPP2, AT5G56350, HXK3, IPP1, AT5G44520, AT5G55070, AT5G63680, IDH-V, PDH-E1 BETA, CSY5, SMT1, MTO1, AT3G29430, AAO3, CSY3, CDPMEK,
IAR4, PEN1, PGK1, AK-LYS1, IPT5, PFK4, AT5G66120, ACX2, AT1G54220, FBA6, GAPC2, OPR3, mMDH1, TSA1, AT2G34590, ACS1, AOC2, AT3G04050, AT3G14530, PGL4, AK3, FBA5, DHS2, MVD1, ACLA-3,
ACS9, mtLPD2, PAL2, AT3G55650, ACO3, LOX4, AT1G31910, GAPB, IPT3, LYC, HXK1, MDH, KAO2, ASA1, AT3G52990, AT2G44530, PGK, OPR2, KAT5, AOC3, ATCS, ACS4, AT2G18620, SK1, SK2,
iPGAM1, OPR1, FPS1
